Enzyme: tartrate epimerase
EC 5.1.2.5
Class: Isomerases > Racemases and epimerases > Acting on hydroxy acids and derivatives
Systematic name: tartrate epimerase
Also called: tartaric racemase

## Reaction
(R,R)-tartrate = meso-tartrate

## Reactions in KEGG
(R,R)-Tartaric acid <=> meso-Tartaric acid (R02546)

## Substrates
(R,R)-tartrate

## Products
meso-tartrate

## Pathways
Glyoxylate and dicarboxylate metabolism (map00630)
Metabolic pathways (map01100)

## History
EC 5.1.2.5 created 1972

## References
Ranjan S et al. Enzymic conversion of meso-tartrate to dextro-tartrate in tamarind. Naturwissenschaften 48:406 (1961)
